Thiamine diphosphate biosynthesis in Bordetella pertussis (strain Tohama I / ATCC BAA-589 / NCTC 13251)

Class: Cofactor biosynthesis

Member: Phosphomethylpyrimidine synthase, gene thiC (BP0206), UniProt Q7W0D7, EC 4.1.99.17
  5-amino-1-(5-phospho-beta-D-ribosyl)imidazole + S-adenosyl-L-methionine = 4-amino-2-methyl-5-(phosphooxymethyl)pyrimidine + CO + 5'-deoxyadenosine + formate + L-methionine + 3 H(+) [RHEA:24840]
  Cofactors: [4Fe-4S] cluster
  Function: Catalyzes the synthesis of the hydroxymethylpyrimidine phosphate (HMP-P) moiety of thiamine from aminoimidazole ribotide (AIR) in a radical S-adenosyl-L-methionine (SAM)-dependent reaction.
  Evidence for the pathway: by sequence model
Member: Thiazole synthase, gene thiG (BP3597), UniProt Q7VTE5, EC 2.8.1.10
  [ThiS sulfur-carrier protein]-C-terminal-Gly-aminoethanethioate + 2-iminoacetate + 1-deoxy-D-xylulose 5-phosphate = [ThiS sulfur-carrier protein]-C-terminal Gly-Gly + 2-[(2R,5Z)-2-carboxy-4-methylthiazol-5(2H)-ylidene]ethyl phosphate + 2 H2O + H(+) [RHEA:26297]
  Location: Cytoplasm
  Evidence for the pathway: by sequence model

Sub-pathway: thiamine phosphate from 4-amino-2-methyl-5-diphosphomethylpyrimidine and 4-methyl-5-(2-phosphoethyl)-thiazole
Step 1 of 1: Thiamine-phosphate synthase, gene thiE (BP0316), UniProt Q7W049, EC 2.5.1.3
  2-[(2R,5Z)-2-carboxy-4-methylthiazol-5(2H)-ylidene]ethyl phosphate + 4-amino-2-methyl-5-(diphosphooxymethyl)pyrimidine + 2 H(+) = thiamine phosphate + CO2 + diphosphate [RHEA:47844]
  2-(2-carboxy-4-methylthiazol-5-yl)ethyl phosphate + 4-amino-2-methyl-5-(diphosphooxymethyl)pyrimidine + 2 H(+) = thiamine phosphate + CO2 + diphosphate [RHEA:47848]
  4-methyl-5-(2-phosphooxyethyl)-thiazole + 4-amino-2-methyl-5-(diphosphooxymethyl)pyrimidine + H(+) = thiamine phosphate + diphosphate [RHEA:22328]
  Cofactors: Mg(2+)
  Function: Condenses 4-methyl-5-(beta-hydroxyethyl)thiazole monophosphate (THZ-P) and 2-methyl-4-amino-5-hydroxymethyl pyrimidine pyrophosphate (HMP-PP) to form thiamine monophosphate (TMP).
  Evidence for the pathway: by sequence model
